Mirtazapine
KEGG compound C07570

Properties
  Formula: C17H19N3
  Exact mass: 265.1579
  Mol weight: 265.35

Comment
  Same as: D00563

Cross-references
  CAS: 85650-52-8
  PubChem: 9773
  ChEBI: 6950
  NIKKAJI: J327.434I
